Relations of Homo sapiens EPHA3 in Comparative Toxicogenomics Database, through Pathway Commons
This database curates links between chemicals and genes. Its gene-to-gene pairs are inferred by rule, often only because both genes are linked to the same chemical, so the cited papers may not show a direct effect.

EPHA3 has its expression controlled by NOG [PMID 27188386].
EPHA3 is affected by (-)-demecolcine [PMID 23649840]; 17beta-estradiol [PMID 20823114, 21795739, 31614463]; 2-naphthylamine [PMID 18247414]; BKM120 [PMID 36139627]; DDD [PMID 28263720]; DDE [PMID 28263720]; DDT [PMID 28263720]; Licochalcone B [PMID 33647349]; N-methyl-4-phenylpyridinium [PMID 24810058]; Nicotine [PMID 18247414]; S-(1,2-dichlorovinyl)-L-cysteine [PMID 35811015]; acrylamide [PMID 32763439]; aldrin [PMID 28263720]; all-trans-retinoic acid [PMID 21934132]; antimycin A [PMID 33512557]; aristolochic acid A [PMID 33212167]; belinostat [PMID 26272509]; benzo[a]pyrene [PMID 18247414]; bucladesine [PMID 20823114]; cadmium atom [PMID 33559965]; dieldrin [PMID 28263720]; dioxygen [PMID 24236059]; dorsomorphin [PMID 27188386]; doxorubicin [PMID 29803840, 30031762]; endrin [PMID 28263720].
EPHA3 is affected by entinostat [PMID 27188386]; ethyl methanesulfonate [PMID 23649840]; formaldehyde [PMID 23649840]; hexachlorocyclohexane [PMID 28263720]; lipopolysaccharide [PMID 35811015]; medroxyprogesterone acetate [PMID 20823114]; methyl methanesulfonate [PMID 23649840, 26011545]; methylmercury chloride [PMID 28001369]; panobinostat [PMID 26272509, 27188386]; phenylmercury acetate [PMID 26272509, 27188386]; picoxystrobin [PMID 33512557]; ponatinib [PMID 19878872, 21561767]; progesterone [PMID 21795739]; rofecoxib [PMID 17070997]; rotenone [PMID 36586010]; simvastatin [PMID 28263720]; sotorasib [PMID 36139627]; sunitinib [PMID 31533062]; temozolomide [PMID 31758290]; trametinib [PMID 36139627]; trichostatin A [PMID 24935251, 26272509, 26705709, 27188386]; triclosan [PMID 30510588]; valproic acid [PMID 23179753, 24935251, 27188386, 28001369].